Pontine Tumors
Organism: Homo sapiens
Source: DisGeNet, disease

Members (4):
1. CDK4, CDK6, CDKN2A, PPM1D